Myo-inositol degradation into D-glucuronate in Pongo abelii (Sumatran orangutan) (Pongo pygmaeus abelii)

Class: Polyol metabolism

Sub-pathway: D-glucuronate from myo-inositol
Step 1 of 1: Inositol oxygenase, gene MIOX, UniProt Q5REY9, EC 1.13.99.1
  myo-inositol + O2 = D-glucuronate + H2O + H(+) [RHEA:23696]
  Cofactors: Fe cation
  Location: Cytoplasm
